OR5A1 (olfactory receptor, family 5, subfamily A, member 1)
Signalling relations curated in SPIKE. Organism: Homo sapiens.

- Member of: Olfactory receptors-F5 (family)